Molecular regulation of PFGA in Mice
Untapped Reserves: Controlling Primordial Follicle Growth Activation. Amanda Kallen, et al. Trends Mol Med. 2018 Mar;24(3):319-331. PMC6482944, F2

The cartoon on the left depicts primordial follicles consisting of a primordial oocyte and a few pregranulosa cells stay dormant due to the negative regulation of cell growth and the cell cycle by transcription factor FoxO3, and negative regulation of the mTOR signaling pathway, both controlled by the upstream action of Pten [,,]. Accordingly, pharmacological inhibition of Pten using molecules such as bpV(HOpic) can result in enhanced PFGA. FoxO3 has been shown to inhibit the cell cycle via regulation of Cyclin dependent kinase inhibitor 1b (Cdkn1b/p27). Oocytes with low mechanistic Target of Rapamycin (mTOR) activity are likely to be held in a state of low protein synthesis due to a lack of phosphorylation of the mTOR target Eukaryotic translation initiation factor 4E-binding protein (4-EBP), remaining out of an active cell cycle due to activity of P70S6-kinase (P70S6K), itself a positive regulator of cyclin D1, cyclin dependent kinase 4 (CDK4), and Retinoblastoma (Rb) proteins []. The table on the right presents an updated list of genes and factors shown to impact PFGA, with experimental evidence categorized by in vitro and/or in vivo genetic evidence. Cartoon adapted from [].

Possible Homo sapiens genes, matched automatically to the figure's text: KL, BMP4, BMP7, GDF9, GDNF, KIT, PTEN, PDK1, IL16, LIF, RHEB, MTOR, TSC1, TSC2, AMH, CXCL12
Possible Mus musculus genes, matched automatically to the figure's text: Kl, Bmp4, Bmp7, Gdnf, Kit, Pten, Pdk1, Il16, Lif, Rheb, Mtor, Tsc1, Tsc2, Amh, Cxcl12
